atg1
Dictyostelium discoideum, Gene Ontology annotations (dictyBase)

Regulator gene: DDB_G0292390, ULK family protein kinase

Activated targets (1):
- Q556J0: target of enzyme activator activity, direct assay, PMID 26246495

Targets with no stated sign (1):
- atg1 (Q86CS2), ULK family protein kinase: target of protein kinase activity, direct assay, PMID 17031001
